Reaction: L-Tryptophan + Oxygen <=> IPA imine + Hydrogen peroxide
KEGG reaction R11119

[Equation]
L-Tryptophan + Oxygen <=> IPA imine + Hydrogen peroxide

[Compounds]
  Oxygen (C00007, O2)
  Hydrogen peroxide (C00027, H2O2)
  L-Tryptophan (C00078, C11H12N2O2)
  IPA imine (C21124, C11H10N2O2)

[Substrate-product pairs]
  L-Tryptophan / IPA imine (RC02566)

[Pathways]
  Staurosporine biosynthesis (map00404)
  Metabolic pathways (map01100)
  Biosynthesis of secondary metabolites (map01110)

[Modules]
  Staurosporine biosynthesis, tryptophan => staurosporine (M00805)
  Violacein biosynthesis, tryptophan => violacein (M00808)

[Enzymes]
  (EC 1.4.3.-)

[Orthologs]
  tryptophan oxidase StaO (staO, K20075)
  tryptophan oxidase VioA (vioA, K20086)
